Set: GLYCOSYLTRANSFERASE_GENE_FAMILIES_GLYCOSYLTRANSFERASE-_FAMILY_2
Species: Arabidopsis thaliana
Database: PlantGSEA
Description: Glycosyltransferase Gene Families ,Glycosyltransferase- Family 2
Collection: other

Genes (38):
- AT1G20570 (Spc97 / Spc98 family of spindle pole body (SBP) component)
- ATCSLA09 (Nucleotide-diphospho-sugar transferases superfamily protein)
- ATCSLA15 (Nucleotide-diphospho-sugar transferases superfamily protein)
- ATCSLB05 (Cellulose synthase family protein)
- ATCSLC08 (Glycosyl transferase family 2 protein)
- CESA1 (cellulose synthase 1)
- CESA10 (cellulose synthase A catalytic subunit 3 UDP-forming-like protein)
- CESA2 (cellulose synthase A2)
- CESA4 (cellulose synthase A4)
- CESA5 (cellulose synthase 5)
- CESA6 (cellulose synthase 6)
- CESA9 (cellulose synthase A9)
- CEV1 (Cellulose synthase family protein)
- CSLA02 (cellulose synthase-like A02)
- CSLA03 (cellulose synthase-like A3)
- CSLA07 (cellulose synthase like)
- CSLA10 (cellulose synthase-like A10)
- CSLA11 (cellulose synthase like A11)
- CSLA14 (cellulose synthase like A14)
- CSLB01 (cellulose synthase-like B1)
- CSLB02 (cellulose synthase-like B)
- CSLB03 (cellulose synthase-like B3)
- CSLB04 (cellulose synthase-like B4)
- CSLB06 (cellulose synthase-like B6)
- CSLC04 (Cellulose-synthase-like C4)
- CSLC12 (Cellulose-synthase-like C12)
- CSLC5 (Cellulose-synthase-like C5)
- CSLC6 (Cellulose-synthase-like C6)
- CSLD1 (cellulose synthase-like D1)
- CSLD2 (cellulose-synthase like D2)
- CSLD3 (cellulose synthase-like D3)
- CSLD4 (cellulose synthase like D4)
- CSLD6 (cellulose synthase-like D6)
- CSLE1 (cellulose synthase like E1)
- CSLG1 (cellulose synthase like G1)
- CSLG2 (cellulose synthase like G2)
- CSLG3 (cellulose synthase like G3)
- IRX1 (cellulose synthase family protein)
